ECM-receptor interaction
KEGG reference pathway map04512
Class: Environmental Information Processing > Signaling molecules and interaction

The extracellular matrix (ECM) consists of a complex mixture of structural and functional macromolecules and serves an important role in tissue and organ morphogenesis and in the maintenance of cell and tissue structure and function. Specific interactions between cells and the ECM are mediated by transmembrane molecules, mainly integrins and perhaps also proteoglycans, CD36, or other cell-surface-associated components. These interactions lead to a direct or indirect control of cellular activities such as adhesion, migration, differentiation, proliferation, and apoptosis. In addition, integrins function as mechanoreceptors and provide a force-transmitting physical link between the ECM and the cytoskeleton. Integrins are a family of glycosylated, heterodimeric transmembrane adhesion receptors that consist of noncovalently bound alpha- and beta-subunits.

## Interactions and regulation
* Key: -> activation, -| inhibition, => induced expression, =| repressed expression, --- binding, -+- dissociation, ..> indirect effect, -/- lost interaction, ... state change.
* COL1A group (COL1A, COL2A, COL4A, COL6A, COL9A) -> the complex of ITGB1 + ITGA1
* LAMC1 group (LAMC1, LAMB1, LAMA1_2, LAMA3_5, LAMA4, LAMB2, LAMB3, LAMB4, LAMC2, LAMC3) -> the complex of ITGB1 + ITGA1
* COL1A group -> the complex of ITGA2 + ITGB1
* LAMC1 group -> the complex of ITGA2 + ITGB1
* FN1 -> the complex of ITGA8 + ITGB1
* VTN -> the complex of ITGA8 + ITGB1
* TN -> the complex of ITGA8 + ITGB1
* the complex of NPNT + FREM1_2 + FRAS1 -> the complex of ITGA8 + ITGB1
* VTN -> the complex of ITGAV + ITGB3
* FN1 -> the complex of ITGAV + ITGB3
* VWF -> the complex of ITGAV + ITGB3
* SPP1 -> the complex of ITGAV + ITGB3
* IBSP -> the complex of ITGAV + ITGB3
* DMP1 -> the complex of ITGAV + ITGB3
* MEPE -> the complex of ITGAV + ITGB3
* COL1A group -> CD44
* CD44 is linked to Hyaluronic acid via Hyaluronic acid
* FN1 -> CD44
* LAMC1 group -> CD44
* COL1A group -> SDC1/SDC4
* FN1 -> SDC1/SDC4
* CHAD -> the complex of ITGA2 + ITGB1
* LAMC1 group -> the complex of ITGA3 + ITGB1
* RELN -> the complex of ITGA3 + ITGB1
* THBS1/THBS2S -> the complex of ITGA3 + ITGB1
* COL1A group -> the complex of ITGA3 + ITGB1
* TN -> the complex of ITGA9 + ITGB1
* SPP1 -> the complex of ITGA9 + ITGB1
* COL1A group -> the complex of ITGA9 + ITGB1
* LAMC1 group -> the complex of ITGA9 + ITGB1
* TN -> the complex of ITGAV + ITGB3
* THBS1/THBS2S -> the complex of ITGAV + ITGB3
* VTN -> the complex of ITGA2B + ITGB3
* FN1 -> the complex of ITGA2B + ITGB3
* VWF -> the complex of ITGA2B + ITGB3
* THBS1/THBS2S -> the complex of ITGA2B + ITGB3
* THBS1/THBS2S -> SDC1/SDC4
* TN -> SDC1/SDC4
* LAMC1 group -> SV2
* FN1 -> the complex of ITGA3 + ITGB1
* FN1 -> the complex of ITGA4 + ITGB1
* SPP1 -> the complex of ITGA4 + ITGB1
* COL1A group -> the complex of ITGA10 + ITGB1
* COL1A group -> the complex of ITGA11 + ITGB1
* FN1 -> the complex of ITGAV + ITGB1
* VTN -> the complex of ITGAV + ITGB5
* IBSP -> the complex of ITGAV + ITGB5
* SPP1 -> the complex of ITGAV + ITGB5
* FN1 -> the complex of ITGB6 + ITGAV
* THBS1/THBS2S -> CD36
* VWF -> the complex of GP9 + GP1BB + GP1BA + GP5
* COL1A group -> GP6
* FN1 -> the complex of ITGA5 + ITGB1
* LAMC1 group -> the complex of ITGA6 + ITGB1
* SPP1 -> the complex of ITGAV + ITGB1
* VTN -> the complex of ITGAV + ITGB1
* DSPP -> the complex of ITGAV + ITGB1
* TN -> the complex of ITGB6 + ITGAV
* COL1A group -> the complex of ITGB8 + ITGAV
* FN1 -> the complex of ITGB8 + ITGAV
* LAMC1 group -> the complex of ITGB8 + ITGAV
* DSPP -> the complex of ITGB6 + ITGAV
* LAMC1 group -> DAG1
* AGRN -> DAG1
* HSPG2 -> DAG1
* THBS1/THBS2S -> CD47
* LAMC1 group -> the complex of ITGA7 + ITGB1
* FN1 -> the complex of ITGA4 + ITGB7
* VTN -> the complex of ITGB8 + ITGAV
* LAMC1 group -> the complex of ITGB4 + ITGA6
* HMMR is linked to Hyaluronic acid via Hyaluronic acid

## Orthologs on the map
* von Willebrand factor (VWF, K03900): human VWF
* thrombospondin 2/3/4/5 (THBS2S, K04659): human COMP, THBS2, THBS3, THBS4
* laminin, gamma 1 (LAMC1, K05635): human LAMC1
* laminin, beta 1 (LAMB1, K05636): human LAMB1
* laminin, alpha 1/2 (LAMA1_2, K05637): human LAMA1, LAMA2
* fibronectin 1 (FN1, K05717): human FN1
* integrin beta 1 (ITGB1, CD29, K05719): human ITGB1
* collagen type I alpha (COL1A, K06236): human COL1A1, COL1A2, COL2A1, COL3A1, COL5A1, COL5A2, COL11A1, COL11A2, COL24A1, COL5A3, COL27A1
* collagen type IV alpha (COL4A, K06237): human COL4A1, COL4A2, COL4A3, COL4A4, COL4A5, COL4A6
* collagen type VI alpha (COL6A, K06238): human COL6A1, COL6A2, COL6A3, COL6A6, COL6A5
* laminin, alpha 3/5 (LAMA3_5, K06240): human LAMA3, LAMA5
* laminin, alpha 4 (LAMA4, K06241): human LAMA4
* laminin, beta 2 (LAMB2, K06243): human LAMB2
* laminin, beta 3 (LAMB3, K06244): human LAMB3
* laminin, beta 4 (LAMB4, K06245): human LAMB4
* laminin, gamma 2 (LAMC2, K06246): human LAMC2
* laminin, gamma 3 (LAMC3, K06247): human LAMC3
* chondroadherin (CHAD, K06248): human CHAD
* reelin (RELN, K06249) [EC 3.4.21.-]: human RELN
* secreted phosphoprotein 1 (SPP1, BNSP, K06250): human SPP1
* vitronectin (VTN, K06251): human VTN
* tenascin (TN, K06252): human TNC, TNN, TNR, TNXB
* integrin binding sialoprotein (IBSP, K06253): human IBSP
* agrin (AGRN, K06254): human AGRN
* basement membrane-specific heparan sulfate proteoglycan core protein (HSPG2, K06255): human HSPG2
* CD44 antigen (CD44, K06256): human CD44
* syndecan 1 (SDC1, CD138, K06257): human SDC1
* MFS transporter, VNT family, synaptic vesicle glycoprotein 2 (SV2, SLC22B1_2_3, K06258): human SV2C, SV2B, SV2A
* CD36 antigen (CD36, K06259): human CD36
* platelet glycoprotein V (GP5, CD42d, K06260): human GP5
* platelet glycoprotein Ib alpha chain (GP1BA, CD42b, K06261): human GP1BA
* platelet glycoprotein Ib beta chain (GP1BB, CD42c, K06262): human GP1BB
* platelet glycoprotein IX (GP9, CD42a, K06263): human GP9
* platelet glycoprotein VI (GP6, K06264): human GP6
* dystroglycan 1 (DAG1, K06265): human DAG1
* CD47 antigen (Rh-related antigen, integrin-associated signal transducer) (CD47, K06266): human CD47
* hyaluronan-mediated motility receptor (HMMR, RHAMM, K06267): human HMMR
* integrin alpha 2B (ITGA2B, CD41, K06476): human ITGA2B
* integrin alpha 1 (ITGA1, CD49a, K06480): human ITGA1
* integrin alpha 2 (ITGA2, CD49b, K06481): human ITGA2
* integrin alpha 3 (ITGA3, CD49c, K06482): human ITGA3
* integrin alpha 4 (ITGA4, CD49d, K06483): human ITGA4
* integrin alpha 5 (ITGA5, CD49e, K06484): human ITGA5
* integrin alpha 6 (ITGA6, CD49f, K06485): human ITGA6
* integrin alpha V (ITGAV, CD51, K06487): human ITGAV
* integrin beta 3 (ITGB3, CD61, K06493): human ITGB3
* integrin beta 4 (ITGB4, CD104, K06525): human ITGB4
* integrin alpha 7 (ITGA7, K06583): human ITGA7
* integrin alpha 8 (ITGA8, K06584): human ITGA8
* integrin alpha 9 (ITGA9, K06585): human ITGA9
* integrin alpha 10 (ITGA10, K06586): human 101060422, ITGA10
* integrin alpha 11 (ITGA11, K06587): human ITGA11
* integrin beta 5 (ITGB5, K06588): human ITGB5
* integrin beta 6 (ITGB6, K06589): human ITGB6
* integrin beta 7 (ITGB7, K06590): human ITGB7
* integrin beta 8 (ITGB8, K06591): human ITGB8
* nephronectin (NPNT, K06824): human NPNT
* collagen type IX alpha (COL9A, K08131): human COL9A1, COL9A2, COL9A3
* syndecan 4 (SDC4, K16338): human SDC4
* thrombospondin 1 (THBS1, K16857): human THBS1
* collagen type II alpha (COL2A, K19719): human COL2A1
* dentin matrix acidic phosphoprotein 1 (DMP1, K23328): human DMP1
* extracelluar matrix protein FRAS1 (FRAS1, K23379): human FRAS1
* FRAS1-related extracelluar matrix protein 1/2 (FREM1_2, K23380): human FREM1, FREM2
* dentin sialophosphoprotein (DSPP, K23573): human DSPP
* matrix extracellular phosphoglycoprotein (MEPE, K26442): human MEPE

## Compounds
* Hyaluronic acid (G10505)

## Related pathways
* Focal adhesion (map04510)

## Cross-references
* GO: 0005201

## References
* van der Flier A and Sonnenberg A. Function and interactions of integrins. Cell Tissue Res 305:285-98 (2001) doi:10.1007/s004410100417
* Reddy KV and Mangale SS. Integrin receptors: the dynamic modulators of endometrial function. Tissue Cell 35:260-73 (2003) doi:10.1016/S0040-8166(03)00039-9
* Milner R and Campbell IL. The integrin family of cell adhesion molecules has multiple functions within the CNS. J Neurosci Res 69:286-91 (2002) doi:10.1002/jnr.10321
* Cichy J and Pure E. The liberation of CD44. J Cell Biol 161:839-43 (2003) doi:10.1083/jcb.200302098
* Elenius K and Jalkanen M. Function of the syndecans--a family of cell surface proteoglycans. J Cell Sci 107 ( Pt 11):2975-82 (1994) PMID:7698997
* Son YJ et al. The synaptic vesicle protein SV2 is complexed with an alpha5-containing laminin on the nerve terminal surface. J Biol Chem 275:451-60 (2000) doi:10.1074/jbc.275.1.451
* Sid B et al. Thrombospondin 1: a multifunctional protein implicated in the regulation of tumor growth. Crit Rev Oncol Hematol 49:245-58 (2004) doi:10.1016/j.critrevonc.2003.09.009
* Canobbio I et al. Signalling through the platelet glycoprotein Ib-V-IX complex. Cell Signal 16:1329-44 (2004) doi:10.1016/j.cellsig.2004.05.008
* Nieswandt B et al. Glycoprotein VI but not alpha2beta1 integrin is essential for platelet interaction with collagen. EMBO J 20:2120-30 (2001) doi:10.1093/emboj/20.9.2120
* Martin PT. Dystroglycan glycosylation and its role in matrix binding in skeletal muscle. Glycobiology 13:55R-66R (2003) doi:10.1093/glycob/cwg076
* Toole BP. Hyaluronan: from extracellular glue to pericellular cue. Nat Rev Cancer 4:528-39 (2004) doi:10.1038/nrc1391
* Bosman FT and Stamenkovic I. Functional structure and composition of the extracellular matrix. J Pathol 200:423-8 (2003) doi:10.1002/path.1437
* van der Ven AT et al. Novel Insights into the Pathogenesis of Monogenic Congenital Anomalies of the Kidney and Urinary Tract. J Am Soc Nephrol 29:36-50 (2018) doi:10.1681/ASN.2017050561
* PubMed ids linked to this entry: 10617638, 11331578, 11572082, 12125070, 12736199, 12796473, 12845610, 12921709, 15036264, 15229478, 15381249, 29079659, 7698997
